Organism: Mycobacterium leprae (strain TN)

Member: Lipoprotein signal peptidase, gene lspA (ML1199), UniProt Q9X7E7, EC 3.4.23.36
  Release of signal peptides from bacterial membrane prolipoproteins. Hydrolyzes -Xaa-Yaa-Zaa-|-(S,diacylglyceryl)Cys-, in which Xaa is hydrophobic (preferably Leu), and Yaa (Ala or Ser) and Zaa (Gly or Ala) have small, neutral side chains.
  Location: Cell membrane; Multi-pass membrane protein
  Evidence for the pathway: by sequence model

Pathway: lipoprotein biosynthesis (signal peptide cleavage) (protein modification) in Mycobacterium leprae (strain TN).
